LBR (lamin B receptor)
Signalling relations curated in SPIKE. Organism: Homo sapiens.

Interacts with: CBX5 (IP) [PMID 8663349, 16189514]; SRPK1 [PMID 19674106]; FNBP4 (IP) [PMID 16189514]; LMNB1 (IP) [PMID 16189514]; AKAP8L (IP) [PMID 16189514]; ATP1A3 (IP) [PMID 16713569]; CBX3 (IP) [PMID 8663349, 16713569]; PHLDA3 (Y2H) [PMID 17145710, 17353931]; YWHAB [PMID 15324660]; YWHAG (Y2H) [PMID 15324660, 17145710, 17353931]